Reaction: uridine(20) in tRNA (MNXM1090659) + NADPH (MNXM738702) = 5,6-dihydrouridine(20) in tRNA (MNXM1090660) + NADP(+) (MNXM5)
Not balanced or not checked.
Compounds:
- uridine(20) in tRNA (MNXM1090659; rheaG:13533)
- NADPH (MNXM738702; chebi:57783), C21H26N7O17P3, charge -4, SMILES NC(=O)C1=CN([C@@H]2O[C@H](COP(=O)([O-])OP(=O)([O-])OC[C@H]3O[C@@H](N4C=NC5=C4N=CN=C5N)[C@H](OP(=O)([O-])[O-])[C@@H]3O)[C@@H](O)[C@H]2O)C=CC1
- 5,6-dihydrouridine(20) in tRNA (MNXM1090660; rheaG:13534)
- NADP(+) (MNXM5; chebi:58349), C21H25N7O17P3, charge -3, SMILES NC(=O)C1=CC=C[N+]([C@@H]2O[C@H](COP(=O)([O-])OP(=O)([O-])OC[C@H]3O[C@@H](N4C=NC5=C4N=CN=C5N)[C@H](OP(=O)([O-])[O-])[C@@H]3O)[C@@H](O)[C@H]2O)=C1

The same reaction in each source database:
- Rhea: 5,6-dihydrouridine(20) in tRNA + NADP(+) = uridine(20) in tRNA + NADPH + H(+)

Names: tRNA-dihydrouridine(20) synthase [NAD(P)(+)]
EC numbers: 1.3.1.91 (tRNA-dihydrouridine(20) synthase [NAD(P)(+)])
Source identifiers: Rhea 53336
MetaNetX MNXR170037
